FDX1 (ferredoxin 1)
Signalling relations curated in SPIKE. Organism: Homo sapiens.

- Interacts with: CYCS (IP) [PMID 16713569]